N1-methyl-N3-aminocarboxypropyl-pseudouridine-modified rRNA biosynthesis

Organism: Saccharomyces cerevisiae S288C
Source: YeastCyc 27.5

Identifier: PWY-8341
Synonyms: m1acp3ψ-modified rRNA biosynthesis
Pathway class: Nucleic Acid Processing

Reaction steps:
1. a uridine in 18S rRNA => a 18S rRNA pseudouridine (EC 5.4.99; RXN-22910)
   enzyme: rRNA pseudouridine synthase, gene not recorded; evidence: experimental, PMID 10523634
2. S-adenosyl-L-methionine + a 18S rRNA pseudouridine => S-adenosyl-L-homocysteine + an 18S rRNA N1-methylpseudouridine + H+ (EC 2.1.1.260; RXN-13327)
   enzyme: 18S rRNA pseudouridine methyltransferase, gene not recorded; evidence: experimental, PMID 20972225
3. S-adenosyl-L-methionine + an 18S rRNA N1-methylpseudouridine => S-methyl-5'-thioadenosine + an N1-methyl-N3-aminocarboxypropyl-pseudouridine in 18S rRNA + H+ (EC 2.5.1; RXN-22911)
   enzyme: 18S rRNA aminocarboxypropyltransferase, encoded by TSR3 (YOR006C); evidence: experimental, PMID 27084949

Genes (1): TSR3
